MetaCyc pathway: beta-carboline biosynthesis

8 reactions in ModelSEED biochemistry, ordered through shared intermediates.

1. rxn00484 | L-Tryptophan decarboxy-lyase | L-Tryptophan + H+ => CO2 + Tryptamine | EC 4.1.1.105, 4.1.1.28
2. rxn25498 | RXN-9316.c | Tryptamine => Harmalol
3. rxn25499 | RXN-9317.c | Harmalol + Methylated-methyl-acceptors <=> H+ + Harmaline + Demethylated-methyl-acceptors
4. rxn12129 | R08485 | Harmaline => 2 H+ + Harmine | EC 1.3.-.-
5. rxn25501 | RXN-9319.c | Harmalol => 2 H+ + harmol
6. rxn25502 | RXN-9320.c | harmol + Methylated-methyl-acceptors <=> H+ + Harmine + Demethylated-methyl-acceptors
7. rxn41723 | unnamed reaction | Harmalol + Acceptor <=> harmol + Donor-H2
8. rxn48069 | unnamed reaction | Harmaline + Acceptor <=> Harmine + Donor-H2

Classes: Indole Alkaloid Biosynthesis; Alkaloid Biosynthesis; Nitrogen-Containing Secondary Compound Biosynthesis; Secondary Metabolite Biosynthesis